Relations of Homo sapiens DNAL1 in Comparative Toxicogenomics Database, through Pathway Commons
Pathway Commons computed the links between genes from records about chemicals. Many just mean that two genes share a chemical or a treatment in the cited papers.

DNAL1 has its expression controlled by INS [PMID 28628672].
DNAL1 has its state changed by AQP7 [PMID 11972053, 32406909]; AQP9 [PMID 11972053, 19341753, 32406909]; AS3MT [PMID 28537708, 32406909]; CTSL [PMID 23968587, 32406909]; GSTO1 [PMID 16930657, 32406909]; PNP [PMID 12928150, 19248796, 32406909]; SLCO1B1 [PMID 16479312, 32406909].
DNAL1 is affected by 3-isobutyl-1-methyl-7H-xanthine [PMID 28628672]; 4,4'-sulfonyldiphenol [PMID 28628672]; Resveratrol [PMID 23557933]; arsenite(3-) [PMID 32406909]; bisphenol A [PMID 31601247]; cyclosporin A [PMID 20106945]; dexamethasone [PMID 28628672]; fulvestrant [PMID 31601247]; indometacin [PMID 28628672]; lead(0) [PMID 19921347]; methyl methanesulfonate [PMID 23649840, 26011545]; paracetamol [PMID 22230336]; valproic acid [PMID 29154799].
DNAL1 is in a complex with G3BP1.